A drug

Properties
* Formula: C7H14N3O3P
* Exact mass: 219.0773
* Mol weight: 219.18

Efficacy
* Antineoplastic, Alkylating agent

Targets
* DNA

Class
* Antineoplastic
* DG01677  Alkylating agent
* DG01723  Ethylene imine
* DG01722  Thiotepa type ethylene imine

Name of this drug: Uredepa (USAN/INN)
KEGG drug D06266

Classification
* Drug groups > Antineoplastic > DG01677  Alkylating agent > DG01723  Ethylene imine > DG01722  Thiotepa type ethylene imine

Comment
* thiotepa derivative

Cross-references
* CAS: 302-49-8
* PubChem: 47207924
* LigandBox: D06266
* NIKKAJI: J5.482H
